Reaction: UDP (MNXM1102128) + Ternatin C5 (MNXM1371483) + H(+) (MNXM1) = UDP-alpha-D-glucose (MNXM1364019) + Delphinidin 3-O-(6''-O-malonyl)-beta-glucoside-3'-O-beta-glucoside (MNXM1368816)
Mass and charge balanced.

The same reaction in each source database:
- ModelSEED: UDP-glucose + Delphinidin 3-O-(6''-O-malonyl)-beta-glucoside-3'-O-beta-glucoside = UDP + Ternatin C5
- ModelSEED: Delphinidin 3-O-(6''-O-malonyl)-beta-glucoside-3'-O-beta-glucoside + UDP-GLUCOSE = UDP + Ternatin C5

Names: UDP-glucose:delphinidin 3-O-(6''-O-malonyl)-beta-D-glucoside-3'-O-beta-D-glucoside 5'-O-glucosyltransferase; R07914; UA3'5'GZ; UDP-glucose:anthocyanin 3',5'-O-glucosyltransferase; UDP-glucose:delphinidin 3-O-(6''-O-malonyl)-beta-D-glucoside 3'-O-glucosyltransferase; delphinidin-3-O-(6''-O-malonyl)-beta-glucoside-3'-O-beta-glucoside 5'-O-glucosyltransferase; RXN-8209.c; delphinidin 3',5'-O-glucosyltransferase
EC numbers: 2.4.1.249 (delphinidin 3',5'-O-glucosyltransferase)
Source identifiers: ModelSEED rxn07704, ModelSEED rxn24692
MetaNetX MNXR198210
